Complex: FARP2-NRP1-PlexinA2 complex
Species: Homo sapiens
Database: CORUM
Functions: nervous system development; signaling
Cell line: HEK 293 cells
Purification: coimmunoprecipitation
Reference: PMID 16286926

Subunits (3):
- NRP1 (neuropilin 1): Neuropilin-1
- PLXNA2 (plexin A2): Plexin-A2
- FARP2 (FERM, ARH/RhoGEF and pleckstrin domain protein 2): FERM, ARHGEF and pleckstrin domain-containing protein 2
